A KEGG ortholog group

Reactions catalysed
* N2-Citryl-N6-acetyl-N6-hydroxy-L-lysine + N6-Acetyl-N6-hydroxy-L-lysine + ATP <=> Aerobactin + AMP + Diphosphate (R10091)

Pathways
* Biosynthesis of various siderophores (map00975)
* Metabolic pathways (map01100)
* Biosynthesis of secondary metabolites (map01110)
* Microbial metabolism in diverse environments (map01120)

Modules
* Aerobactin biosynthesis, lysine => aerobactin (M00918)

Functional classification
* Enzymes > 6. Ligases > 6.3  Forming carbon-nitrogen bonds > 6.3.2  Acid-D-amino-acid ligases (peptide synthases) > 6.3.2.39  this ortholog

The ortholog described above: aerobactin synthase
KEGG ortholog K03895
Symbol: iucC
EC: 6.3.2.39

Cross-references
* RN: R10091
* COG: COG4264
* GO: 0050565

References
* de Lorenzo V and Neilands JB. Characterization of iucA and iucC genes of the aerobactin system of plasmid ColV-K30 in Escherichia coli. J Bacteriol 167:350-5 (1986) PMID:3087960
